Caption: A) During periods of basal or brief stimulation purinergic (and other) receptors that inhibit voltage-gated Ca2+channels mediate autocrine regulation of exocytosis. Left panel: 1) Acetylcholine released from the splanchnic nerve depolarizes chromaffin cells opening voltage-gated Ca2+ channels. 2) The Ca2+ entry triggers exocytosis of catecholamines and other transmitters including ATP, opioids, and 5-HT. Right panel: 3) ATP activates P2Y autoreceptors. 4) Gβγ inhibits the Ca2+ channels, reducing Ca2+ entry and thereby exocytosis. 5) SERT mediated uptake of 5-HT opposes activation of the 5-HT1A receptors so this signaling pathway is not recruited. B) With sustained, stress-like stimulation 5-HT signaling becomes the dominant pathway for autocrine regulation. Left panel: 1-2) As in panel A, acetylcholine released from the splanchnic nerve depolarizes chromaffin cells opening voltage-gated Ca2+ channels and triggering exocytosis. 3) With sustained stimulation PACAP might also be released from the splanchnic nerve and become the main stress mediator activating the chromaffin cells. PACAP acts via PAC1 receptors which recruit additional Ca2+ entry pathways perhaps including CaV3 (T-type) channels and TRPC channels. Right panel: 4) ATP activates P2Y autoreceptors. 5) Inhibition of Ca2+ channels becomes ineffective with strong, sustained depolarization in part because Gβγ dissociates from the channels. 6) The stronger stimulation leads to greater increase in local 5-HT and activation of 5-HT1A receptors. 7) The 5-HT1A receptors inhibit exocytosis by an atypical mechanism independent from cellular excitability / Ca2+ entry that can persist during the sustained stimulation. In this manner, 5-HT signaling becomes the dominant pathway for autocrine regulation.
Paper: Serotonin and serotonin transporters in the adrenal medulla: a potential hub for modulation of the sympathetic stress response. Rebecca L. Brindley, et al. ACS Chem Neurosci. ;8(5):943-954. PMC5541362, F3
Pathway figure: Serotonin and serotonin transporters in the adrenal medulla: a potential hub for modulation of the sympathetic stress response
